Organisms with evidence: Moraxella sp. B
Source: MetaCyc

Steps:
1. fluoroacetate + H2O => glycolate + fluoride + H+ (EC 3.8.1.3)
   enzyme: fluoroacetate dehalogenase [Moraxella sp. B], encoded by dehH1 (Q01398)

Genes (1): dehH1

The pathway described above is: fluoroacetate degradation

Identifier: PWY-6646
Pathway class: Detoxification
Expected taxonomic range: Fungi; Bacteria
